Reaction: meso-2,6-diaminopimelate = (2S,6S)-2,6-diaminopimelate
Mass and charge balanced.

The same reaction in each source database:
- BiGG: Meso-2,6-Diaminoheptanedioate = LL-2,6-Diaminoheptanedioate
- KEGG: LL-2,6-Diaminoheptanedioate <=> meso-2,6-Diaminoheptanedioate
- MetaCyc: L,L-diaminopimelate <=> meso-diaminopimelate
- Rhea: (2S,6S)-2,6-diaminopimelate = meso-2,6-diaminopimelate
- ModelSEED: LL-2,6-Diaminopimelate = meso-2,6-Diaminopimelate
- VMH: LL-2,6-Diaminoheptanedioate => meso-2,6-Diaminoheptanedioate

Names: Diaminopimelate epimerase; LL-2,6-diaminoheptanedioate 2-epimerase; LL-2,6-Diaminoheptanedioate 2-epimerase; R02735; diaminopimelate epimerase; diaminopimelateepimerase; epimerase; DIAMINOPIMEPIM-RXN.d
EC numbers: 5.1.1.7 (diaminopimelate epimerase)
Source identifiers: BiGG DAPE, BiGG DAPEP_h, KEGG R02735, MetaCyc DIAMINOPIMEPIM-RXN, Rhea 15393, ModelSEED rxn01974, ModelSEED rxn27789, VMH DAPE
MetaNetX MNXR97143
